Phosphatidylglycerophosphatase A (pgpA, b0418, UniProt P18200) (part 3 of 3)

Organism: Escherichia coli K-12 MG1655

Pathways:
phospholipid biosynthesis CL(16:0/16:1(9Z)/17:0cycw7c/16:1(9Z)) (PW001325); phospholipid biosynthesis CL(16:0/16:1(9Z)/17:0cycw7c/17:0cycw7c) (PW001327); phospholipid biosynthesis CL(16:0/16:1(9Z)/18:1(9Z)/16:0) (PW001328); phospholipid biosynthesis CL(16:0/16:1(9Z)/18:1(9Z)/16:1(9Z)) (PW001329); phospholipid biosynthesis CL(16:0/16:1(9Z)/18:1(9Z)/18:1(9Z)) (PW001330); phospholipid biosynthesis CL(16:0/16:1(9Z)/19:0cycv8c/16:0) (PW001335); phospholipid biosynthesis CL(16:0/16:1(9Z)/19:0cycv8c/16:1(9Z)) (PW001336); phospholipid biosynthesis CL(16:0/16:1(9Z)/19:0cycv8c/19:0cycv8c) (PW001337); phospholipid biosynthesis CL(16:0/17:0cycw7c/14:0/16:0) (PW001338); phospholipid biosynthesis CL(16:0/17:0cycw7c/14:0/17:0cycw7c) (PW001339); phospholipid biosynthesis CL(16:0/17:0cycw7c/16:0/14:0) (PW001342); phospholipid biosynthesis CL(16:0/17:0cycw7c/16:0/17:0cycw7c) (PW001343); phospholipid biosynthesis CL(16:0/17:0cycw7c/16:1(9Z)/16:1(9Z)) (PW001344); phospholipid biosynthesis CL(16:0/17:0cycw7c/16:1(9Z)/17:0cycw7c) (PW001345); phospholipid biosynthesis CL(16:0/17:0cycw7c/17:0cycw7c/14:0) (PW001346); phospholipid biosynthesis CL(16:0/17:0cycw7c/17:0cycw7c/16:1(9Z)) (PW001347); phospholipid biosynthesis CL(16:0/17:0cycw7c/17:0cycw7c/17:0cycw7c) (PW001351); phospholipid biosynthesis CL(16:0/17:0cycw7c/17:0cycw7c/18:1(9Z)) (PW001348); phospholipid biosynthesis CL(16:0/17:0cycw7c/17:0cycw7c/19:0cycv8c) (PW001349); phospholipid biosynthesis CL(16:0/17:0cycw7c/18:1(9Z)/17:0cycw7c) (PW001350); phospholipid biosynthesis CL(16:0/17:0cycw7c/18:1(9Z)/18:1(9Z)) (PW001352); phospholipid biosynthesis CL(16:0/17:0cycw7c/19:0cycv8c/17:0cycw7c) (PW001353); phospholipid biosynthesis CL(16:0/18:1(9Z)/14:0/14:0) (PW001355); phospholipid biosynthesis CL(16:0/18:1(9Z)/14:0/16:0) (PW001356); phospholipid biosynthesis CL(16:0/18:1(9Z)/14:0/18:1(9Z)) (PW001357); phospholipid biosynthesis CL(16:0/18:1(9Z)/16:0/14:0) (PW001358); phospholipid biosynthesis CL(16:0/18:1(9Z)/16:0/17:0cycw7c) (PW001359); phospholipid biosynthesis CL(16:0/18:1(9Z)/16:0/18:1(9Z)) (PW001360); phospholipid biosynthesis CL(16:0/18:1(9Z)/16:0/19:0cycv8c) (PW001361); phospholipid biosynthesis CL(16:0/18:1(9Z)/16:1(9Z)/16:1(9Z)) (PW001362); phospholipid biosynthesis CL(16:0/18:1(9Z)/16:1(9Z)/18:1(9Z)) (PW001363); phospholipid biosynthesis CL(16:0/18:1(9Z)/17:0cycw7c/16:0) (PW001364); phospholipid biosynthesis CL(16:0/18:1(9Z)/17:0cycw7c/17:0cycw7c) (PW001365); phospholipid biosynthesis CL(16:0/18:1(9Z)/17:0cycw7c/18:1(9Z)) (PW001366); phospholipid biosynthesis CL(16:0/18:1(9Z)/18:1(9Z)/14:0) (PW001367); phospholipid biosynthesis CL(16:0/18:1(9Z)/18:1(9Z)/16:0) (PW001368); phospholipid biosynthesis CL(16:0/18:1(9Z)/18:1(9Z)/16:1(9Z)) (PW001369); phospholipid biosynthesis CL(16:0/18:1(9Z)/18:1(9Z)/17:0cycw7c) (PW001370); phospholipid biosynthesis CL(16:0/18:1(9Z)/18:1(9Z)/18:1(9Z)) (PW001371); phospholipid biosynthesis CL(16:0/18:1(9Z)/18:1(9Z)/19:0cycv8c) (PW001378); phospholipid biosynthesis CL(16:0/18:1(9Z)/19:0cycv8c/16:0) (PW001379); phospholipid biosynthesis CL(16:0/18:1(9Z)/19:0cycv8c/18:1(9Z)) (PW001380); phospholipid biosynthesis CL(16:0/18:1(9Z)/19:0cycv8c/19:0cycv8c) (PW001381); phospholipid biosynthesis CL(16:0/19:0cycv8c/14:0/14:0) (PW001382); phospholipid biosynthesis CL(16:0/19:0cycv8c/14:0/16:0) (PW001389); phospholipid biosynthesis CL(16:0/19:0cycv8c/14:0/19:0cycv8c) (PW001390); phospholipid biosynthesis CL(16:0/19:0cycv8c/16:0/14:0) (PW001391); phospholipid biosynthesis CL(16:0/19:0cycv8c/16:0/17:0cycw7c) (PW001392); phospholipid biosynthesis CL(16:0/19:0cycv8c/16:1(9Z)/16:1(9Z)) (PW001393); phospholipid biosynthesis CL(16:0/19:0cycv8c/16:1(9Z)/19:0cycv8c) (PW001398); phospholipid biosynthesis CL(16:0/19:0cycv8c/17:0cycw7c/16:0) (PW001399); phospholipid biosynthesis CL(16:0/19:0cycv8c/17:0cycw7c/17:0cycw7c) (PW001400); phospholipid biosynthesis CL(16:0/19:0cycv8c/17:0cycw7c/19:0cycv8c) (PW001401); phospholipid biosynthesis CL(16:0/19:0cycv8c/18:1(9Z)/18:1(9Z)) (PW001402); phospholipid biosynthesis CL(16:0/19:0cycv8c/18:1(9Z)/19:0cycv8c) (PW001409); phospholipid biosynthesis CL(16:0/19:0cycv8c/19:0cycv8c/14:0) (PW001410); phospholipid biosynthesis CL(16:0/19:0cycv8c/19:0cycv8c/16:1(9Z)) (PW001411); phospholipid biosynthesis CL(16:0/19:0cycv8c/19:0cycv8c/17:0cycw7c) (PW001412); phospholipid biosynthesis CL(16:0/19:0cycv8c/19:0cycv8c/18:1(9Z)) (PW001413); phospholipid biosynthesis CL(16:1(9Z)/14:0/14:0/16:1(9Z)) (PW001416); phospholipid biosynthesis CL(16:1(9Z)/14:0/14:0/18:1(9Z)) (PW001417); phospholipid biosynthesis CL(16:1(9Z)/14:0/14:0/19:0cycv8c) (PW001418); phospholipid biosynthesis CL(16:1(9Z)/14:0/16:1(9Z)/14:0) (PW001419); phospholipid biosynthesis CL(16:1(9Z)/14:0/17:0cycw7c/17:0cycw7c) (PW001421); phospholipid biosynthesis CL(16:1(9Z)/14:0/18:1(9Z)/14:0) (PW001425); phospholipid biosynthesis CL(16:1(9Z)/14:0/18:1(9Z)/18:1(9Z)) (PW001427); phospholipid biosynthesis CL(16:1(9Z)/14:0/19:0cycv8c/14:0) (PW001429); phospholipid biosynthesis CL(16:1(9Z)/14:0/19:0cycv8c/19:0cycv8c) (PW001430); phospholipid biosynthesis CL(16:1(9Z)/15:0cyclo/14:0/15:0cyclo) (PW001431); phospholipid biosynthesis CL(16:1(9Z)/15:0cyclo/14:0/16:1(9Z)) (PW001437); phospholipid biosynthesis CL(16:1(9Z)/15:0cyclo/15:0cyclo/14:0) ) (PW001724); phospholipid biosynthesis CL(16:1(9Z)/15:0cyclo/15:0cyclo/17:0cycw7c) (PW001440); phospholipid biosynthesis CL(16:1(9Z)/15:0cyclo/15:0cyclo/18:1(9Z)) (PW001441); phospholipid biosynthesis CL(16:1(9Z)/15:0cyclo/15:0cyclo/19:0cycv8c) (PW001442); phospholipid biosynthesis CL(16:1(9Z)/15:0cyclo/16:0/16:1(9Z)) (PW001449); phospholipid biosynthesis CL(16:1(9Z)/15:0cyclo/16:1(9Z)/14:0) (PW001450); phospholipid biosynthesis CL(16:1(9Z)/15:0cyclo/16:1(9Z)/15:0cyclo) (PW001451); phospholipid biosynthesis CL(16:1(9Z)/15:0cyclo/16:1(9Z)/16:0) (PW001452); phospholipid biosynthesis CL(16:1(9Z)/15:0cyclo/16:1(9Z)/16:1(9Z)) (PW001453); phospholipid biosynthesis CL(16:1(9Z)/15:0cyclo/16:1(9Z)/18:1(9Z)) (PW001455); phospholipid biosynthesis CL(16:1(9Z)/15:0cyclo/16:1(9Z)/19:0cycv8c) (PW001456); phospholipid biosynthesis CL(16:1(9Z)/15:0cyclo/17:0cycw7c/15:0cyclo) (PW001457); phospholipid biosynthesis CL(16:1(9Z)/15:0cyclo/17:0cycw7c/16:1(9Z)) (PW001458); phospholipid biosynthesis CL(16:1(9Z)/15:0cyclo/17:0cycw7c/17:0cycw7c) (PW001459); phospholipid biosynthesis CL(16:1(9Z)/15:0cyclo/18:1(9Z)/15:0cyclo) (PW001460); phospholipid biosynthesis CL(16:1(9Z)/15:0cyclo/18:1(9Z)/16:1(9Z)) (PW001461); phospholipid biosynthesis CL(16:1(9Z)/15:0cyclo/18:1(9Z)/18:1(9Z)) (PW001462); phospholipid biosynthesis CL(16:1(9Z)/15:0cyclo/19:0cycv8c/15:0cyclo) (PW001463); phospholipid biosynthesis CL(16:1(9Z)/15:0cyclo/19:0cycv8c/16:1(9Z)) (PW001468); phospholipid biosynthesis CL(16:1(9Z)/15:0cyclo/19:0cycv8c/19:0cycv8c) (PW001469); phospholipid biosynthesis CL(16:1(9Z)/16:0/14:0/14:0) (PW001470); phospholipid biosynthesis CL(16:1(9Z)/16:0/14:0/16:0) (PW001471); phospholipid biosynthesis CL(16:1(9Z)/16:0/14:0/16:1(9Z)) (PW001472); phospholipid biosynthesis CL(16:1(9Z)/16:0/16:0/14:0) (PW001477); phospholipid biosynthesis CL(16:1(9Z)/16:0/16:0/17:0cycw7c) (PW001478); phospholipid biosynthesis CL(16:1(9Z)/16:0/16:0/18:1(9Z)) (PW001479); phospholipid biosynthesis CL(16:1(9Z)/16:0/16:0/19:0cycv8c) (PW001480); phospholipid biosynthesis CL(16:1(9Z)/16:0/16:1(9Z)/14:0) (PW001481); phospholipid biosynthesis CL(16:1(9Z)/16:0/16:1(9Z)/16:0) (PW001486); phospholipid biosynthesis CL(16:1(9Z)/16:0/16:1(9Z)/16:1(9Z)) (PW001487); phospholipid biosynthesis CL(16:1(9Z)/16:0/16:1(9Z)/17:0cycw7c) (PW001488); phospholipid biosynthesis CL(16:1(9Z)/16:0/16:1(9Z)/18:1(9Z)) (PW001489); phospholipid biosynthesis CL(16:1(9Z)/16:0/16:1(9Z)/19:0cycv8c) (PW001490); phospholipid biosynthesis CL(16:1(9Z)/16:0/17:0cycw7c/16:0) (PW001491); phospholipid biosynthesis CL(16:1(9Z)/16:0/17:0cycw7c/16:1(9Z)) (PW001496); phospholipid biosynthesis CL(16:1(9Z)/16:0/17:0cycw7c/17:0cycw7c) (PW001497); phospholipid biosynthesis CL(16:1(9Z)/16:0/18:1(9Z)/16:0) (PW001501); phospholipid biosynthesis CL(16:1(9Z)/16:0/18:1(9Z)/16:1(9Z)) (PW001503); phospholipid biosynthesis CL(16:1(9Z)/16:0/18:1(9Z)/18:1(9Z)) (PW001504); phospholipid biosynthesis CL(16:1(9Z)/16:0/19:0cycv8c/16:0) (PW001505); phospholipid biosynthesis CL(16:1(9Z)/16:0/19:0cycv8c/16:1(9Z)) (PW001508); phospholipid biosynthesis CL(16:1(9Z)/16:0/19:0cycv8c/19:0cycv8c) (PW001509); phospholipid biosynthesis CL(16:1(9Z)/16:1(9Z)/14:0/14:0) (PW001510); phospholipid biosynthesis CL(16:1(9Z)/16:1(9Z)/14:0/15:0cyclo) (PW001511); phospholipid biosynthesis CL(16:1(9Z)/16:1(9Z)/14:0/16:0) (PW001512); phospholipid biosynthesis CL(16:1(9Z)/16:1(9Z)/14:0/16:1(9Z)) (PW001513); phospholipid biosynthesis CL(16:1(9Z)/16:1(9Z)/14:0/17:0cycw7c) (PW001520); phospholipid biosynthesis CL(16:1(9Z)/16:1(9Z)/14:0/18:1(9Z)) (PW001521); phospholipid biosynthesis CL(16:1(9Z)/16:1(9Z)/14:0/19:0cycv8c) (PW001522); phospholipid biosynthesis CL(16:1(9Z)/16:1(9Z)/16:1(9Z)/14:0) (PW001523); phospholipid biosynthesis CL(16:1(9Z)/16:1(9Z)/16:1(9Z)/17:0cycw7c) (PW001524); phospholipid biosynthesis CL(16:1(9Z)/16:1(9Z)/16:1(9Z)/18:1(9Z)) (PW001525); phospholipid biosynthesis CL(16:1(9Z)/16:1(9Z)/16:1(9Z)/19:0cycv8c) (PW001526); phospholipid biosynthesis CL(16:1(9Z)/16:1(9Z)/17:0cycw7c/14:0) (PW001535); phospholipid biosynthesis CL(16:1(9Z)/16:1(9Z)/17:0cycw7c/15:0cyclo) (PW001536); phospholipid biosynthesis CL(16:1(9Z)/16:1(9Z)/17:0cycw7c/16:0) (PW001537); phospholipid biosynthesis CL(16:1(9Z)/16:1(9Z)/17:0cycw7c/16:1(9Z)) (PW001538); phospholipid biosynthesis CL(16:1(9Z)/16:1(9Z)/17:0cycw7c/17:0cycw7c) (PW001539); phospholipid biosynthesis CL(16:1(9Z)/16:1(9Z)/17:0cycw7c/18:1(9Z)) (PW001542); phospholipid biosynthesis CL(16:1(9Z)/16:1(9Z)/17:0cycw7c/19:0cycv8c) (PW001543); phospholipid biosynthesis CL(16:1(9Z)/16:1(9Z)/18:1(9Z)/14:0) (PW001544); phospholipid biosynthesis CL(16:1(9Z)/16:1(9Z)/18:1(9Z)/15:0cyclo) (PW001545); phospholipid biosynthesis CL(16:1(9Z)/16:1(9Z)/18:1(9Z)/16:0) (PW001546); phospholipid biosynthesis CL(16:1(9Z)/16:1(9Z)/18:1(9Z)/16:1(9Z)) (PW001547); phospholipid biosynthesis CL(16:1(9Z)/16:1(9Z)/18:1(9Z)/17:0cycw7c) (PW001548); phospholipid biosynthesis CL(16:1(9Z)/16:1(9Z)/18:1(9Z)/18:1(9Z)) (PW001549); phospholipid biosynthesis CL(16:1(9Z)/16:1(9Z)/18:1(9Z)/19:0cycv8c) (PW001550); phospholipid biosynthesis CL(16:1(9Z)/16:1(9Z)/19:0cycv8c/14:0) (PW001551); phospholipid biosynthesis CL(16:1(9Z)/16:1(9Z)/19:0cycv8c/15:0cyclo) (PW001552); phospholipid biosynthesis CL(16:1(9Z)/16:1(9Z)/19:0cycv8c/16:0) (PW001553); phospholipid biosynthesis CL(16:1(9Z)/16:1(9Z)/19:0cycv8c/16:1(9Z)) (PW001554); phospholipid biosynthesis CL(16:1(9Z)/16:1(9Z)/19:0cycv8c/17:0cycw7c) (PW001555); phospholipid biosynthesis CL(16:1(9Z)/16:1(9Z)/19:0cycv8c/18:1(9Z)) (PW001556); phospholipid biosynthesis CL(16:1(9Z)/16:1(9Z)/19:0cycv8c/19:0cycv8c) (PW001557); phospholipid biosynthesis CL(16:1(9Z)/17:0cycw7c/14:0/16:1(9Z)) (PW001558); phospholipid biosynthesis CL(16:1(9Z)/17:0cycw7c/14:0/17:0cycw7c) (PW001559); phospholipid biosynthesis CL(16:1(9Z)/17:0cycw7c/16:1(9Z)/14:0) (PW001560); phospholipid biosynthesis CL(16:1(9Z)/17:0cycw7c/16:1(9Z)/17:0cycw7c) (PW001561); phospholipid biosynthesis CL(16:1(9Z)/17:0cycw7c/17:0cycw7c/14:0) (PW001562); phospholipid biosynthesis CL(16:1(9Z)/17:0cycw7c/17:0cycw7c/16:1(9Z)) (PW001563); phospholipid biosynthesis CL(16:1(9Z)/17:0cycw7c/17:0cycw7c/17:0cycw7c) (PW001564); phospholipid biosynthesis CL(16:1(9Z)/17:0cycw7c/17:0cycw7c/18:1(9Z)) (PW001565); phospholipid biosynthesis CL(16:1(9Z)/17:0cycw7c/17:0cycw7c/19:0cycv8c) (PW001566); phospholipid biosynthesis CL(16:1(9Z)/17:0cycw7c/18:1(9Z)/17:0cycw7c) (PW001567); phospholipid biosynthesis CL(16:1(9Z)/17:0cycw7c/18:1(9Z)/18:1(9Z)) (PW001568); phospholipid biosynthesis CL(16:1(9Z)/17:0cycw7c/19:0cycv8c/17:0cycw7c) (PW001569); phospholipid biosynthesis CL(16:1(9Z)/17:0cycw7c/19:0cycv8c/19:0cycv8c) (PW001570); phospholipid biosynthesis CL(16:1(9Z)/18:1(9Z)/14:0/14:0) (PW001571); phospholipid biosynthesis CL(16:1(9Z)/18:1(9Z)/14:0/16:1(9Z)) (PW001572); phospholipid biosynthesis CL(16:1(9Z)/18:1(9Z)/14:0/18:1(9Z)) (PW001573); phospholipid biosynthesis CL(16:1(9Z)/18:1(9Z)/16:1(9Z)/14:0) (PW001574); phospholipid biosynthesis CL(16:1(9Z)/18:1(9Z)/16:1(9Z)/17:0cycw7c) (PW001575); phospholipid biosynthesis CL(16:1(9Z)/18:1(9Z)/16:1(9Z)/18:1(9Z)) (PW001576); phospholipid biosynthesis CL(16:1(9Z)/18:1(9Z)/16:1(9Z)/19:0cycv8c) (PW001589); phospholipid biosynthesis CL(16:1(9Z)/18:1(9Z)/17:0cycw7c/16:1(9Z)) (PW001590); phospholipid biosynthesis CL(16:1(9Z)/18:1(9Z)/17:0cycw7c/17:0cycw7c) (PW001591); phospholipid biosynthesis CL(16:1(9Z)/18:1(9Z)/17:0cycw7c/18:1(9Z)) (PW001592); phospholipid biosynthesis CL(16:1(9Z)/18:1(9Z)/18:1(9Z)/14:0) (PW001593); phospholipid biosynthesis CL(16:1(9Z)/18:1(9Z)/18:1(9Z)/16:1(9Z)) (PW001602); phospholipid biosynthesis CL(16:1(9Z)/18:1(9Z)/18:1(9Z)/17:0cycw7c) (PW001603); phospholipid biosynthesis CL(16:1(9Z)/18:1(9Z)/18:1(9Z)/18:1(9Z)) (PW001604); phospholipid biosynthesis CL(16:1(9Z)/18:1(9Z)/18:1(9Z)/19:0cycv8c) (PW001605); phospholipid biosynthesis CL(16:1(9Z)/18:1(9Z)/19:0cycv8c/16:1(9Z)) (PW001606); phospholipid biosynthesis CL(16:1(9Z)/18:1(9Z)/19:0cycv8c/18:1(9Z)) (PW001611); phospholipid biosynthesis CL(16:1(9Z)/18:1(9Z)/19:0cycv8c/19:0cycv8c) (PW001614); phospholipid biosynthesis CL(16:1(9Z)/19:0cycv8c/14:0/14:0) (PW001615); phospholipid biosynthesis CL(16:1(9Z)/19:0cycv8c/14:0/16:1(9Z)) (PW001616); phospholipid biosynthesis CL(16:1(9Z)/19:0cycv8c/14:0/19:0cycv8c) (PW001617); phospholipid biosynthesis CL(16:1(9Z)/19:0cycv8c/16:1(9Z)/14:0) (PW001624); phospholipid biosynthesis CL(16:1(9Z)/19:0cycv8c/16:1(9Z)/17:0cycw7c) (PW001625); phospholipid biosynthesis CL(16:1(9Z)/19:0cycv8c/16:1(9Z)/19:0cycv8c) (PW001626); phospholipid biosynthesis CL(16:1(9Z)/19:0cycv8c/17:0cycw7c/16:1(9Z)) (PW001627); phospholipid biosynthesis CL(16:1(9Z)/19:0cycv8c/17:0cycw7c/17:0cycw7c) (PW001628); phospholipid biosynthesis CL(16:1(9Z)/19:0cycv8c/17:0cycw7c/19:0cycv8c) (PW001631); phospholipid biosynthesis CL(16:1(9Z)/19:0cycv8c/18:1(9Z)/18:1(9Z)) (PW001636); phospholipid biosynthesis CL(16:1(9Z)/19:0cycv8c/18:1(9Z)/19:0cycv8c) (PW001637); phospholipid biosynthesis CL(16:1(9Z)/19:0cycv8c/19:0cycv8c/14:0) (PW001639); phospholipid biosynthesis CL(16:1(9Z)/19:0cycv8c/19:0cycv8c/16:1(9Z)) (PW001641); phospholipid biosynthesis CL(16:1(9Z)/19:0cycv8c/19:0cycv8c/17:0cycw7c) (PW001642); phospholipid biosynthesis CL(16:1(9Z)/19:0cycv8c/19:0cycv8c/18:1(9Z)) (PW001643); phospholipid biosynthesis CL(17:0cycw7c/15:0cyclo/14:0/14:0) (PW001650); phospholipid biosynthesis CL(17:0cycw7c/15:0cyclo/16:0/17:0cycw7c) (PW001652); phospholipid biosynthesis CL(17:0cycw7c/15:0cyclo/16:1(9Z)/17:0cycw7c) (PW001653); phospholipid biosynthesis CL(17:0cycw7c/15:0cyclo/17:0cycw7c/14:0) (PW001654); phospholipid biosynthesis CL(17:0cycw7c/15:0cyclo/17:0cycw7c/15:0cyclo) (PW001655); phospholipid biosynthesis CL(17:0cycw7c/15:0cyclo/17:0cycw7c/16:0) (PW001656); phospholipid biosynthesis CL(17:0cycw7c/15:0cyclo/17:0cycw7c/16:1(9Z)) (PW001657); phospholipid biosynthesis CL(17:0cycw7c/15:0cyclo/17:0cycw7c/17:0cycw7c) (PW001658); phospholipid biosynthesis CL(17:0cycw7c/15:0cyclo/17:0cycw7c/18:1(9Z)) (PW001659); phospholipid biosynthesis CL(17:0cycw7c/15:0cyclo/17:0cycw7c/19:0cycv8c) (PW001660); phospholipid biosynthesis CL(17:0cycw7c/15:0cyclo/18:1(9Z)/17:0cycw7c) (PW001661); phospholipid biosynthesis CL(17:0cycw7c/15:0cyclo/19:0cycv8c/17:0cycw7c) (PW001662); phospholipid biosynthesis CL(17:0cycw7c/16:0/14:0/16:0) (PW001663); phospholipid biosynthesis CL(17:0cycw7c/16:0/14:0/17:0cycw7c) (PW001674); phospholipid biosynthesis CL(17:0cycw7c/16:0/16:0/14:0) (PW001675); phospholipid biosynthesis CL(17:0cycw7c/16:0/16:0/17:0cycw7c) (PW001676); phospholipid biosynthesis CL(17:0cycw7c/16:0/16:1(9Z)/17:0cycw7c) (PW001677); phospholipid biosynthesis CL(17:0cycw7c/16:0/17:0cycw7c/14:0) (PW001678); phospholipid biosynthesis CL(17:0cycw7c/16:0/17:0cycw7c/16:0) (PW001681); phospholipid biosynthesis CL(17:0cycw7c/16:0/17:0cycw7c/16:1(9Z)) (PW001682); phospholipid biosynthesis CL(17:0cycw7c/16:0/17:0cycw7c/17:0cycw7c) (PW001683); phospholipid biosynthesis CL(17:0cycw7c/16:0/17:0cycw7c/18:1(9Z)) (PW001684); phospholipid biosynthesis CL(17:0cycw7c/16:0/17:0cycw7c/19:0cycv8c) (PW001689); phospholipid biosynthesis CL(17:0cycw7c/16:0/18:1(9Z)/17:0cycw7c) (PW001690); phospholipid biosynthesis CL(17:0cycw7c/16:0/19:0cycv8c/17:0cycw7c) (PW001691); phospholipid biosynthesis CL(17:0cycw7c/16:1(9Z)/14:0/16:1(9Z)) (PW001693); phospholipid biosynthesis I (18:0, 18:0) (PW001001); phospholipid biosynthesis I (CL(18:2(9Z,12Z)/18:2(9Z,12Z)/18:2(9Z,12Z)/18:2(9Z,12Z)) ) (PW001025); phospholipid biosynthesisCL(16:0/16:1(9Z)/16:1(9Z)/19:0cycv8c) (PW001314); phospholipid biosynthesisCL(16:1(9Z)/15:0cyclo/16:1(9Z)/17:0cycw7c) (PW001454)